Text mining of the figure suggests these Homo sapiens genes: GSS, PGLS, ALDOA, ENO1, GAPDH, EIF3H, DLD, MTHFD1, VCL, VIM, MSN, GSN, APRT, DLST, SNX6, ERP29, SEC24D

Caption: Mutations in the BCS1L assembly factor cause severe complex III enzyme deficiency, which hampers oxygen consumption and ATP synthesis. A metabolic switch towards glycolysis and protein catabolism probably occurs in an attempt to maintain the intracellular ATP levels, increasing the ATP productive phase of glycolysis (1, 2 and 3) and decreasing the pyruvate dehydrogenase and Krebs cycle activities (4, 5). These events would lead to the accumulation of intermediate metabolites and amino acids (5, 6). A blockage of the pentose phosphate pathway (7, 8) could also be inferred, which would affect the synthesis of purines and pyrimidines and therefore nucleic / ribonucleic acids formation, resulting in an increased AMP/ATP ratio (9, 10). The detoxifying glutathione metabolism would also be affected, which would amplify ROS damage (11). Eventually, the degradation of extracellular matrix components could take place as an alternative way to obtain energy (12), as well as alterations in the iron homeostasis (13) and the breakdown of the cytoskeleton architecture (14). These events could lead to alterations in the regulation of gene expression (15, 16 and 17), in intracellular trafficking and signal transduction mechanisms (18), as well as provoke a raise in the cellular responses to the oxidative and metabolic stress (19). Proteins whose levels were increased in the BCS1L mutant fibroblasts compared to the controls are indicated in red, and those whose levels were decreased are shown in green. Abbreviations are in accordance with the gene identity of proteins listed in .
Paper: Differential proteomic profiling unveils new molecular mechanisms associated with mitochondrial complex III deficiency. Lorena Marín-Buera, et al. J Proteomics. ;113:38-56. PMC4259860, F7
Pathway figure: Differential proteomic profiling unveils new molecular mechanisms associated with mitochondrial complex III deficiency
